Curated chemical-gene interactions, Comparative Toxicogenomics Database
Organism: Homo sapiens

Interactions in context:
- the compound inhibits the reaction [KCNH2 protein results in increased transport of Thallium] (PMID 21158687)

Compound: 8,9-dichloro-2,3,4,4a-tetrahydro-1H-pyrazino(1,2-a)quinoxalin-5(6H)-one (MeSH C502777)
